Relations of Homo sapiens PTGER4P2-CDK2AP2P2 in Comparative Toxicogenomics Database, through Pathway Commons

PTGER4P2-CDK2AP2P2 is affected by benzo[a]pyrene [PMID 27901495]; butanal [PMID 26079696]; copper(II) sulfate [PMID 19549813]; valproic acid [PMID 29154799].